Type: synthetic organic

Targets:
- receptor interacting serine/threonine kinase 1 [RIPK1] (inhibitor, inhibition; pKd 8.1; human; PMID 36288088)
- receptor interacting serine/threonine kinase 3 [RIPK3] (inhibitor, inhibition; pKd 5.3; human; PMID 36288088)

Ligand: SZM679